Organism: Homo sapiens
Source: PhosphoSitePlus regulatory sites

Modified sites with a known effect (2):
- Y220 phosphorylation: GRQTPVLyAMLDHSR | domain Myelin-PO_C | function: molecular association, regulation | note: promotes association with 42, 68, and 85 kDa tyrosine phosphorylated proteins | PMID 10673375
- S233 phosphorylation: SRSTKAVsEKKAKGL | domain Myelin-PO_C | function: intracellular localization | PMID 16493674

Protein: MPZ (myelin protein zero)
Protein type: Adaptor/scaffold; Membrane protein, integral
UniProt: P25189
